Ascorbic Acid (part 5 of 8)
Homo sapiens, Comparative Toxicogenomics Database, MeSH D001205

- Arsenic Trioxide promotes the reaction [Ascorbic Acid results in decreased expression of PFKM mRNA] (PMID 38160894)
- Arsenic Trioxide promotes the reaction [Ascorbic Acid results in decreased expression of PFKM protein] (PMID 38160894)
- [Ascorbic Acid co-treated with Arsenic Trioxide] results in decreased expression of PFKM protein (PMID 38160894)
- Ascorbic Acid promotes the reaction [Arsenic Trioxide results in decreased expression of PFKM mRNA] (PMID 38160894)
- Ascorbic Acid promotes the reaction [Arsenic Trioxide results in decreased expression of PFKM protein] (PMID 38160894)
- Arsenic Trioxide promotes the reaction [Ascorbic Acid results in decreased expression of PGK1 mRNA] (PMID 38160894)
- Arsenic Trioxide promotes the reaction [Ascorbic Acid results in decreased expression of PGK1 protein] (PMID 38160894)
- [Ascorbic Acid co-treated with Arsenic Trioxide] results in decreased expression of PGK1 protein (PMID 38160894)
- Ascorbic Acid promotes the reaction [Arsenic Trioxide results in decreased expression of PGK1 mRNA] (PMID 38160894)
- Ascorbic Acid promotes the reaction [Arsenic Trioxide results in decreased expression of PGK1 protein] (PMID 38160894)
- Arsenic Trioxide promotes the reaction [Ascorbic Acid results in decreased expression of PGM1 mRNA] (PMID 38160894)
- Arsenic Trioxide promotes the reaction [Ascorbic Acid results in decreased expression of PGM1 protein] (PMID 38160894)
- [Ascorbic Acid co-treated with Arsenic Trioxide] results in decreased expression of PGM1 protein (PMID 38160894)
- Ascorbic Acid promotes the reaction [Arsenic Trioxide results in decreased expression of PGM1 mRNA] (PMID 38160894)
- Ascorbic Acid promotes the reaction [Arsenic Trioxide results in decreased expression of PGM1 protein] (PMID 38160894)
- [Ascorbic Acid co-treated with beta-glycerophosphoric acid co-treated with Dexamethasone] results in increased expression of PHF2 mRNA (PMID 26424790)
- [Quercetin co-treated with Ascorbic Acid] results in increased expression of PHLDA1 mRNA (PMID 17639512)
- [Quercetin co-treated with Ascorbic Acid] results in increased expression of PHLDA2 mRNA (PMID 17639512)
- Arsenic Trioxide promotes the reaction [Ascorbic Acid results in decreased expression of PKM mRNA] (PMID 38160894)
- Arsenic Trioxide promotes the reaction [Ascorbic Acid results in decreased expression of PKM protein] (PMID 38160894)
- [Ascorbic Acid co-treated with Arsenic Trioxide] results in decreased expression of PKM protein (PMID 38160894)
- Ascorbic Acid promotes the reaction [Arsenic Trioxide results in decreased expression of PKM mRNA] (PMID 38160894)
- Ascorbic Acid promotes the reaction [Arsenic Trioxide results in decreased expression of PKM protein] (PMID 38160894)
- [Quercetin co-treated with Ascorbic Acid] results in increased expression of PLAAT3 mRNA (PMID 17639512)
- Ascorbic Acid inhibits the reaction [Arsenic promotes the reaction [Humic Substances results in decreased activity of PLG protein]] (PMID 11419606)
- Ascorbic Acid inhibits the reaction [Humic Substances results in decreased activity of PLG protein] (PMID 11419606)
- [Quercetin co-treated with Ascorbic Acid] results in increased expression of PLK1 mRNA (PMID 17639512)
- Ascorbic Acid inhibits the reaction [Fenretinide results in increased expression of PMAIP1 mRNA] (PMID 17216584)
- 1,2-dioleoyl-sn-glycero-3-phosphoglycerol inhibits the reaction [[Ascorbic Acid co-treated with Copper Sulfate] results in decreased activity of PON1 protein] (PMID 12871208)
- 1,2-dioleoyl-sn-glycero-3-phosphoglycerol inhibits the reaction [Copper promotes the reaction [Ascorbic Acid results in decreased activity of PON1 protein]] (PMID 15104111)
- 1,2-dipalmitoylphosphatidylglycerol inhibits the reaction [Copper promotes the reaction [Ascorbic Acid results in decreased activity of PON1 protein]] (PMID 15104111)
- 1,2-oleoylphosphatidylcholine inhibits the reaction [[Ascorbic Acid co-treated with Copper Sulfate] results in decreased activity of PON1 protein] (PMID 12871208)
- [Ascorbic Acid co-treated with Copper Sulfate] inhibits the reaction [PON1 protein results in increased hydrolysis of Paraoxon] (PMID 15375178)
- [Ascorbic Acid co-treated with Copper Sulfate] inhibits the reaction [PON1 protein results in increased hydrolysis of phenylacetic acid] (PMID 15375178)
- [Ascorbic Acid co-treated with Copper Sulfate] results in decreased activity of PON1 protein (PMID 12871208, 15375178)
- [Ascorbic Acid co-treated with ferrous sulfate] inhibits the reaction [PON1 protein results in increased hydrolysis of Paraoxon] (PMID 15375178)
- [Ascorbic Acid co-treated with ferrous sulfate] inhibits the reaction [PON1 protein results in increased hydrolysis of phenylacetic acid] (PMID 15375178)
- [Ascorbic Acid co-treated with ferrous sulfate] results in decreased activity of PON1 protein (PMID 12871208, 15375178)
- Butylated Hydroxytoluene inhibits the reaction [[Iron co-treated with Ascorbic Acid] results in decreased expression of PON1 protein] (PMID 16052486)
- Copper promotes the reaction [Ascorbic Acid results in decreased activity of PON1 protein] (PMID 15104111)
- erucic acid inhibits the reaction [[Ascorbic Acid co-treated with Copper Sulfate] results in decreased activity of PON1 protein] (PMID 12871208)
- Hypochlorous Acid promotes the reaction [Copper promotes the reaction [Ascorbic Acid results in decreased activity of PON1 protein]] (PMID 15104111)
- [Iron co-treated with Ascorbic Acid] results in decreased activity of PON1 protein (PMID 16052486)
- [Iron co-treated with Ascorbic Acid] results in decreased expression of PON1 protein (PMID 16052486)
- Oleic Acid inhibits the reaction [[Ascorbic Acid co-treated with Copper Sulfate] results in decreased activity of PON1 protein] (PMID 12871208)
- Oleic Acid inhibits the reaction [Copper promotes the reaction [Ascorbic Acid results in decreased activity of PON1 protein]] (PMID 15104111)
- palmitoleic acid inhibits the reaction [[Ascorbic Acid co-treated with Copper Sulfate] results in decreased activity of PON1 protein] (PMID 12871208)
- PON1 protein results in increased metabolism of [Acrolein binds to Ascorbic Acid] (PMID 20353174)
- [PON1 protein results in increased metabolism of [Acrolein binds to Ascorbic Acid]] which results in increased chemical synthesis of 5,6,7,8-tetrahydroxy-4-oxooctanal (PMID 20353174)
- Sulfhydryl Compounds inhibits the reaction [Copper promotes the reaction [Ascorbic Acid results in decreased activity of PON1 protein]] (PMID 15104111)
- PON2 protein results in increased metabolism of [Acrolein binds to Ascorbic Acid] (PMID 20353174)
- [PON2 protein results in increased metabolism of [Acrolein binds to Ascorbic Acid]] which results in increased chemical synthesis of 5,6,7,8-tetrahydroxy-4-oxooctanal (PMID 20353174)
- Ascorbic Acid inhibits the reaction [Cobalt results in increased expression of POU5F1 protein] (PMID 24497960)
- [Arsenic Trioxide co-treated with Ascorbic Acid] results in increased expression of PPRC1 mRNA (PMID 25555879)
- [Tretinoin co-treated with Ascorbic Acid] results in increased expression of PRKCQ mRNA (PMID 16443354)
- Ascorbic Acid inhibits the reaction [epoxomicin results in increased expression of PSMB6 mRNA] (PMID 27345029)
- Ascorbic Acid inhibits the reaction [Rotenone results in increased expression of PSMB6 mRNA] (PMID 27345029)
- [Tretinoin co-treated with Ascorbic Acid] results in increased expression of PSMC3 mRNA (PMID 16443354)
- Ascorbic Acid inhibits the reaction [Aspirin results in increased expression of PTGS2 mRNA] (PMID 17218764)
- Ascorbic Acid inhibits the reaction [[Vehicle Emissions results in increased abundance of Particulate Matter] which results in increased expression of PTGS2 mRNA] (PMID 32525552)
- [juglone co-treated with Ascorbic Acid] results in decreased expression of PTGS2 mRNA (PMID 29992683)
- [Quercetin co-treated with Ascorbic Acid] results in increased expression of RAB3B mRNA (PMID 17639512)
- [Tretinoin co-treated with Ascorbic Acid] results in decreased expression of RAB6A mRNA (PMID 16443354)
- Ascorbic Acid promotes the reaction [Arsenic Trioxide results in increased activity of RAC1 protein] (PMID 12239215)
- [Tretinoin co-treated with Ascorbic Acid] results in increased expression of RAD51C mRNA (PMID 16443354)
- [Quercetin co-treated with Ascorbic Acid] results in increased expression of RAD54B mRNA (PMID 17639512)
- [Tretinoin co-treated with Ascorbic Acid] results in increased expression of RCAN1 mRNA (PMID 16443354)
- Ascorbic Acid inhibits the reaction [Norepinephrine affects the localization of REL protein] (PMID 23114885)
- [Ascorbic Acid co-treated with alpha-Tocopherol co-treated with ferulic acid] inhibits the reaction [[Ozone co-treated with Oxygen] results in increased localization of RELA protein] (PMID 26270818)
- [Ascorbic Acid co-treated with ferrous sulfate] results in increased activity of RELA protein (PMID 17879260)
- Ascorbic Acid inhibits the reaction [2,3,5-trichloro-6-phenyl-(1,4)benzoquinone results in increased phosphorylation of RELA protein] (PMID 35349355)
- Ascorbic Acid inhibits the reaction [Hydrogen Peroxide results in increased phosphorylation of and affects the localization of RELA protein] (PMID 25305479)
- Ascorbic Acid inhibits the reaction [Norepinephrine affects the localization of RELA protein] (PMID 23114885)
- [Hyaluronic Acid co-treated with Chondroitin Sulfates] inhibits the reaction [[Ascorbic Acid co-treated with ferrous sulfate] results in increased activity of RELA protein] (PMID 17879260)
- [Ascorbic Acid co-treated with beta-glycerophosphoric acid co-treated with Dexamethasone] results in increased expression of RUNX2 mRNA (PMID 26424790)
- [Cholecalciferol co-treated with beta-glycerophosphoric acid co-treated with Ascorbic Acid] results in increased expression of RUNX2 mRNA (PMID 17692823)
- [SAG compound co-treated with 2,4-di-tert-butylphenol co-treated with Fibroblast Growth Factor 2 co-treated with Ascorbic Acid co-treated with alpha-glycerophosphoric acid co-treated with Dexamethasone] results in decreased expression of RUNX2 mRNA (PMID 36682590)
- Ascorbic Acid inhibits the reaction [Copper promotes the reaction [S100A2 protein binds to S100A2 protein]] (PMID 21924240)
- Ascorbic Acid inhibits the reaction [Copper promotes the reaction [S100A4 protein binds to S100A4 protein]] (PMID 21924240)
- [Quercetin co-treated with Ascorbic Acid] results in decreased expression of S100G mRNA (PMID 17639512)
- [Ascorbic Acid co-treated with beta-glycerophosphoric acid co-treated with Dexamethasone] results in increased expression of SATB2 mRNA (PMID 26424790)
- [Ascorbic Acid co-treated with Lycopene co-treated with alpha-Tocopherol] inhibits the reaction [TNF protein results in increased expression of SELE mRNA] (PMID 25551565)
- Ascorbic Acid inhibits the reaction [TNF protein results in increased expression of SELE mRNA] (PMID 25551565)
- [Ascorbic Acid co-treated with Zinc Acetate co-treated with motexafin gadolinium] results in decreased expression of SESN2 mRNA (PMID 20530418)
- nutlin 3 inhibits the reaction [[Ascorbic Acid co-treated with Zinc Acetate co-treated with motexafin gadolinium] results in decreased expression of SESN2 mRNA] (PMID 20530418)
- Ascorbic Acid inhibits the reaction [nitrofen results in decreased expression of SFTPB mRNA] (PMID 16490937)
- Ascorbic Acid inhibits the reaction [nitrofen results in decreased expression of SFTPB protein] (PMID 15083329)
- [Quercetin co-treated with Ascorbic Acid] results in decreased expression of SI mRNA (PMID 17639512)
- SLC22A7 protein results in increased transport of Ascorbic Acid (PMID 15901346)
- Quercetin inhibits the reaction [SLC23A1 protein results in increased transport of Ascorbic Acid] (PMID 11834736)
- SLC23A1 gene polymorphism affects the abundance of Ascorbic Acid (PMID 20519558)
- SLC23A1 protein affects the transport of Ascorbic Acid (PMID 12381735)
- SLC23A1 protein results in increased transport of Ascorbic Acid (PMID 11834736)
- Ascorbic Acid inhibits the reaction [nickel sulfate results in decreased expression of SLC23A2 mRNA] (PMID 16288478)
- Diclofenac inhibits the reaction [SLC23A2 protein results in increased uptake of Ascorbic Acid] (PMID 17092984)
- Estradiol inhibits the reaction [SLC23A2 protein results in increased uptake of Ascorbic Acid] (PMID 17092984)
- Genistein inhibits the reaction [SLC23A2 protein results in increased uptake of Ascorbic Acid] (PMID 17092984)
- Hydrocortisone inhibits the reaction [SLC23A2 protein results in increased uptake of Ascorbic Acid] (PMID 17092984)
- Indomethacin inhibits the reaction [SLC23A2 protein results in increased uptake of Ascorbic Acid] (PMID 17092984)
- Progesterone inhibits the reaction [SLC23A2 protein results in increased uptake of Ascorbic Acid] (PMID 17092984)
- Quercetin inhibits the reaction [SLC23A2 protein results in increased uptake of Ascorbic Acid] (PMID 17092984)
- [arsenic trichloride co-treated with Ascorbic Acid] results in decreased expression of SLC2A1 mRNA (PMID 38160894)
- Arsenic Trioxide promotes the reaction [Ascorbic Acid results in decreased expression of SLC2A1 mRNA] (PMID 38160894)
- Arsenic Trioxide promotes the reaction [Ascorbic Acid results in decreased expression of SLC2A1 protein] (PMID 38160894)
- [Ascorbic Acid co-treated with Arsenic Trioxide] results in decreased expression of SLC2A1 protein (PMID 38160894)
- Ascorbic Acid promotes the reaction [Arsenic Trioxide results in decreased expression of SLC2A1 mRNA] (PMID 38160894)
- Ascorbic Acid promotes the reaction [Arsenic Trioxide results in decreased expression of SLC2A1 protein] (PMID 38160894)
- [Ascorbic Acid co-treated with Vitamin E] results in increased expression of SOD1 mRNA (PMID 22207723)
- Ascorbic Acid inhibits the reaction [Hydrogen Peroxide results in decreased activity of SOD1 protein] (PMID 28285367)
- Ascorbic Acid inhibits the reaction [[lead acetate results in increased abundance of Lead] which results in decreased expression of SOD1 mRNA] (PMID 31610155)
- [Tretinoin co-treated with Ascorbic Acid] results in increased expression of SOD1 mRNA (PMID 16443354)
- Ascorbic Acid inhibits the reaction [[lead acetate results in increased abundance of Lead] which results in decreased expression of SOD2 mRNA] (PMID 31610155)
- Ascorbic Acid inhibits the reaction [Norepinephrine results in increased expression of SOD2 mRNA] (PMID 23114885)
- SOD2 protein results in increased susceptibility to Ascorbic Acid (PMID 15130278)
- Ascorbic Acid inhibits the reaction [Estradiol results in decreased expression of SOD3 mRNA] (PMID 25130429)
- Ascorbic Acid inhibits the reaction [Estradiol results in decreased expression of SOD3 protein] (PMID 25130429)
- [Arsenic Trioxide co-treated with Ascorbic Acid] results in increased expression of SOX13 mRNA (PMID 25555879)
- [Ascorbic Acid co-treated with beta-glycerophosphoric acid co-treated with Dexamethasone] results in decreased expression of SOX9 mRNA (PMID 26424790)
- [TGFB3 protein co-treated with Ascorbic Acid co-treated with Dexamethasone] results in increased expression of SOX9 mRNA (PMID 26526931)
- [SAG compound co-treated with 2,4-di-tert-butylphenol co-treated with Fibroblast Growth Factor 2 co-treated with Ascorbic Acid co-treated with alpha-glycerophosphoric acid co-treated with Dexamethasone] results in decreased expression of SP7 mRNA (PMID 36682590)
- [Cholecalciferol co-treated with beta-glycerophosphoric acid co-treated with Ascorbic Acid] results in increased expression of SPARC protein (PMID 17692823)
- [Cholecalciferol co-treated with beta-glycerophosphoric acid co-treated with Ascorbic Acid] results in increased expression of SPP1 protein (PMID 17692823)
- [SAG compound co-treated with 2,4-di-tert-butylphenol co-treated with Fibroblast Growth Factor 2 co-treated with Ascorbic Acid co-treated with alpha-glycerophosphoric acid co-treated with Dexamethasone] results in increased expression of SPP1 mRNA (PMID 36682590)
- Ascorbic Acid inhibits the reaction [[Vehicle Emissions results in increased abundance of Particulate Matter] which results in increased expression of SQSTM1 mRNA] (PMID 32525552)
- [Quercetin co-treated with Ascorbic Acid] results in increased expression of STK17B mRNA (PMID 17639512)
- [Quercetin co-treated with Ascorbic Acid] results in decreased expression of SULT1C1 mRNA (PMID 17639512)
- [Quercetin co-treated with Ascorbic Acid] results in decreased expression of SULT2A1 mRNA (PMID 17639512)
- [Ascorbic Acid co-treated with beta-glycerophosphoric acid co-treated with Dexamethasone] results in decreased expression of SUV39H1 mRNA (PMID 26424790)
- [Ascorbic Acid co-treated with beta-glycerophosphoric acid co-treated with Dexamethasone] results in decreased expression of SUV39H2 mRNA (PMID 26424790)
- [Cholecalciferol co-treated with beta-glycerophosphoric acid co-treated with Ascorbic Acid] results in increased expression of TAFAZZIN mRNA (PMID 17692823)
- [Ascorbic Acid co-treated with TGFB1 protein] results in increased expression of TAGLN mRNA (PMID 18607632)
- [Ascorbic Acid co-treated with beta-glycerophosphoric acid co-treated with Dexamethasone] results in decreased expression of TCF19 mRNA (PMID 26424790)
- [Ascorbic Acid co-treated with beta-glycerophosphoric acid co-treated with Dexamethasone] results in increased expression of TCF20 mRNA (PMID 26424790)
- Ascorbic Acid inhibits the reaction [sodium arsenite results in decreased expression of TDG protein] (PMID 33388378)
- Ascorbic Acid inhibits the reaction [sodium arsenite results in decreased expression of TET1 protein] (PMID 33388378)
- Ascorbic Acid inhibits the reaction [sodium arsenite results in decreased expression of TET2 protein] (PMID 33388378)
- Ascorbic Acid inhibits the reaction [sodium arsenite results in decreased stability of TET2 protein] (PMID 38185084)
- [Quercetin co-treated with Ascorbic Acid] results in decreased expression of TF mRNA (PMID 17639512)
- [Quercetin co-treated with Ascorbic Acid] results in decreased expression of TFF2 mRNA (PMID 17639512)
- [Quercetin co-treated with Ascorbic Acid] results in increased expression of TGFB1 mRNA (PMID 17639512)
- [Ascorbic Acid co-treated with Quartz] results in increased expression of TIMP1 mRNA (PMID 27381660)
- [juglone co-treated with Ascorbic Acid] affects the expression of TIMP1 mRNA (PMID 29992683)
- [Quercetin co-treated with Ascorbic Acid] results in increased expression of TM4SF1 mRNA (PMID 17639512)
- [Quercetin co-treated with Ascorbic Acid] results in decreased expression of TMPRSS6 mRNA (PMID 17639512)
- [Ascorbic Acid co-treated with Lycopene co-treated with alpha-Tocopherol] inhibits the reaction [TNF protein results in increased expression of and results in increased secretion of TNF protein] (PMID 25551565)
- [Ascorbic Acid co-treated with Lycopene co-treated with alpha-Tocopherol] inhibits the reaction [TNF protein results in increased expression of TNF mRNA] (PMID 25551565, 25551565)
- [Ascorbic Acid co-treated with neohesperidin co-treated with pycnogenols co-treated with Tocopherols co-treated with Hyaluronic Acid] inhibits the reaction [[Air Pollutants results in increased abundance of Vehicle Emissions] which results in increased expression of TNF mRNA] (PMID 35150043)
- Ascorbic Acid inhibits the reaction [2,3,5-trichloro-6-phenyl-(1,4)benzoquinone results in increased expression of TNF protein] (PMID 35349355)
- Ascorbic Acid inhibits the reaction [Hydrogen Peroxide results in increased expression of TNF protein] (PMID 28285367)
- Ascorbic Acid inhibits the reaction [TNF protein results in increased abundance of Hydrogen Peroxide] (PMID 12723939)
- Ascorbic Acid inhibits the reaction [TNF protein results in increased abundance of Nitric Oxide] (PMID 12723939)
- Ascorbic Acid inhibits the reaction [TNF protein results in increased expression of and results in increased secretion of TNF protein] (PMID 25551565)
- Ascorbic Acid inhibits the reaction [TNF protein results in increased expression of TNF mRNA] (PMID 25551565, 25551565)
- [Ascorbic Acid co-treated with beta-glycerophosphoric acid co-treated with Dexamethasone] results in increased expression of TNFRSF11B mRNA (PMID 26424790)
- Ascorbic Acid inhibits the reaction [TNFSF10 protein results in increased chemical synthesis of Reactive Oxygen Species] (PMID 23711929)
- [Quercetin co-treated with Ascorbic Acid] results in decreased expression of TNFSF10 mRNA (PMID 17639512)
- [Arsenic Trioxide co-treated with Ascorbic Acid] results in decreased expression of TOMM7 mRNA (PMID 25555879)
- Acetylcysteine inhibits the reaction [[Ascorbic Acid co-treated with Zinc Acetate co-treated with motexafin gadolinium] results in decreased expression of TP53 protein] (PMID 20530418)
- [Ascorbic Acid co-treated with Zinc Acetate co-treated with motexafin gadolinium] results in decreased expression of TP53 protein (PMID 20530418)
- Ascorbic Acid inhibits the reaction [chromium hexavalent ion results in increased phosphorylation of TP53 protein] (PMID 31388677)
- Ascorbic Acid inhibits the reaction [potassium bromate results in increased phosphorylation of TP53 protein] (PMID 20067818)
- Ascorbic Acid inhibits the reaction [potassium chromate(VI) results in increased expression of TP53 protein] (PMID 25977998)
- Ascorbic Acid inhibits the reaction [potassium chromate(VI) results in increased expression of TP53 protein modified form] (PMID 25977998)
- Ascorbic Acid inhibits the reaction [Silicon Dioxide results in increased expression of TP53 mRNA] (PMID 22245848)
- Ascorbic Acid inhibits the reaction [Silicon Dioxide results in increased expression of TP53 protein] (PMID 22245848)
- Ascorbic Acid promotes the reaction [Cisplatin results in increased expression of TP53 protein] (PMID 21429301)
- benzyloxycarbonylleucyl-leucyl-leucine aldehyde inhibits the reaction [[Ascorbic Acid co-treated with Zinc Acetate co-treated with motexafin gadolinium] results in decreased expression of TP53 protein] (PMID 20530418)
- [juglone co-treated with Ascorbic Acid] results in increased phosphorylation of TP53 protein (PMID 29992683)
- nutlin 3 inhibits the reaction [[Ascorbic Acid co-treated with Zinc Acetate co-treated with motexafin gadolinium] results in decreased expression of TP53 protein] (PMID 20530418)
- [Quercetin co-treated with Ascorbic Acid] results in decreased expression of TP53TG1 mRNA (PMID 17639512)
- [Quercetin co-treated with Ascorbic Acid] results in increased expression of TRIB3 mRNA (PMID 17639512)
- Ascorbic Acid inhibits the reaction [Hydrogen Peroxide results in increased expression of TRIM28 protein] (PMID 28285367)
- Ascorbic Acid inhibits the reaction [potassium chromate(VI) results in increased expression of TRIM28 protein modified form] (PMID 25977998)
- [Tretinoin co-treated with Ascorbic Acid] results in decreased expression of TRIP10 mRNA (PMID 16443354)
- Ascorbic Acid inhibits the reaction [Gadolinium promotes the reaction [TRPC5 protein results in increased transport of Calcium]] (PMID 21127073)
- Ascorbic Acid inhibits the reaction [Hydrogen Peroxide promotes the reaction [TRPC5 protein results in increased transport of Calcium]] (PMID 21127073)
- Resveratrol promotes the reaction [Ascorbic Acid inhibits the reaction [Gadolinium promotes the reaction [TRPC5 protein results in increased transport of Calcium]]] (PMID 21127073)
- Ascorbic Acid inhibits the reaction [Hydrogen Peroxide results in increased expression of TRPV1 protein] (PMID 28285367)
- ethylenediamine inhibits the reaction [[TYR protein results in increased oxidation of caffeic acid phenethyl ester] which results in increased oxidation of Ascorbic Acid] (PMID 20685355)
- Glutathione inhibits the reaction [[TYR protein results in increased oxidation of caffeic acid phenethyl ester] which results in increased oxidation of Ascorbic Acid] (PMID 20685355)
- [TYR protein results in increased oxidation of caffeic acid phenethyl ester] which results in increased oxidation of Ascorbic Acid (PMID 20685355)
- [Tretinoin co-treated with Ascorbic Acid] results in decreased expression of UBE2A mRNA (PMID 16443354)
- [Quercetin co-treated with Ascorbic Acid] results in increased expression of UGT1A10 mRNA (PMID 17639512)
- [Quercetin co-treated with Ascorbic Acid] results in increased expression of UGT1A9 mRNA (PMID 17639512)
- [Quercetin co-treated with Ascorbic Acid] results in decreased expression of UGT2B15 mRNA (PMID 17639512)
- [Ascorbic Acid co-treated with beta-glycerophosphoric acid co-treated with Dexamethasone] results in decreased expression of UHRF1 mRNA (PMID 26424790)
- [Ascorbic Acid co-treated with beta-glycerophosphoric acid co-treated with Dexamethasone] results in increased expression of UHRF2 mRNA (PMID 26424790)
- Ascorbic Acid inhibits the reaction [2,3,5-trichloro-6-phenyl-(1,4)benzoquinone results in increased expression of VCAM1 protein] (PMID 35349355)
- Ascorbic Acid inhibits the reaction [Hydrogen Peroxide results in increased expression of VCAM1 mRNA] (PMID 25305479)
- Ascorbic Acid inhibits the reaction [Hydrogen Peroxide results in increased expression of VCAM1 protein] (PMID 25305479)
- [Tretinoin co-treated with Ascorbic Acid] results in decreased expression of VCAM1 mRNA (PMID 16443354)
- VDAC1 protein results in increased susceptibility to [Arsenic Trioxide co-treated with Ascorbic Acid co-treated with Disulfiram] (PMID 24126434)
- [Ascorbic Acid co-treated with Quartz] results in increased expression of VEGFA mRNA (PMID 27381660)
- [juglone co-treated with Ascorbic Acid] results in decreased expression of VEGFA mRNA (PMID 29992683)
- [Tretinoin co-treated with Ascorbic Acid] results in decreased expression of VRK1 mRNA (PMID 16443354)
- [Quercetin co-treated with Ascorbic Acid] results in decreased expression of WWTR1 mRNA (PMID 17639512)
- Ascorbic Acid inhibits the reaction [Hydrogen Peroxide results in increased activity of XDH protein] (PMID 28285367)
- [Quercetin co-treated with Ascorbic Acid] results in decreased expression of XPNPEP2 mRNA (PMID 17639512)
- Ascorbic Acid inhibits the reaction [Fenretinide results in decreased expression of XRCC1 protein] (PMID 16124896)
- Ascorbic Acid inhibits the reaction [Reactive Oxygen Species results in decreased expression of XRCC1 protein] (PMID 16124896)
- Ascorbic Acid inhibits the reaction [XRCC1 mutant form results in increased susceptibility to chromium hexavalent ion] (PMID 22241526)
- [Quercetin co-treated with Ascorbic Acid] results in increased expression of ZNF165 mRNA (PMID 17639512)

Effects on cell and tissue processes:
- Ascorbic Acid inhibits the reaction [Smoke analog affects actin cytoskeleton organization], in Endothelial Cells, Cell Line (PMID 25758670)
- Ascorbic Acid results in increased alkaline phosphatase activity, in Periosteum, Mesenchymal Stem Cells (PMID 28105418)
- [[Dexamethasone co-treated with beta-glycerophosphoric acid co-treated with Ascorbic Acid] results in increased ossification] which results in increased alkaline phosphatase activity, in Bone and Bones, Mesenchymal Stem Cells, Cells, Cultured (PMID 34020675)
- neohesperidin promotes the reaction [[[Dexamethasone co-treated with beta-glycerophosphoric acid co-treated with Ascorbic Acid] results in increased ossification] which results in increased alkaline phosphatase activity], in Bone and Bones, Mesenchymal Stem Cells, Cells, Cultured (PMID 34020675)
